Relations of Homo sapiens FAM89A in Comparative Toxicogenomics Database, through Pathway Commons
Pathway Commons computed the links between genes from records about chemicals. Many just mean that two genes share a chemical or a treatment in the cited papers.

FAM89A has its expression controlled by NOG [PMID 27188386].
FAM89A is affected by 17beta-estradiol [PMID 20106945, 31614463, 32145629]; 2,3,7,8-tetrachlorodibenzodioxine [PMID 20106945, 21632981]; 4,4'-sulfonyldiphenol [PMID 31601247]; Lactic Acid [PMID 30851411]; aflatoxin B1 [PMID 20106945, 22100608]; amiodarone [PMID 19774075]; atrazine [PMID 22378314]; cadmium dichloride [PMID 25596134]; chloroacetaldehyde [PMID 25596134]; cidofovir anhydrous [PMID 25596134]; cisplatin [PMID 25596134]; clodronic acid [PMID 25596134]; cyclosporin A [PMID 20106945, 25562108, 25596134]; dorsomorphin [PMID 27188386]; fenofibrate [PMID 25596134]; ibuprofen [PMID 25596134]; ifosfamide [PMID 25596134]; leflunomide [PMID 28988120]; mercury dibromide [PMID 26272509, 27188386]; panobinostat [PMID 26272509, 27188386]; paracetamol [PMID 29067470, 33387578]; perfluorononanoic acid [PMID 32588087]; phenylmercury acetate [PMID 26272509, 27188386]; temozolomide [PMID 31758290]; trichostatin A [PMID 24935251, 26272509, 27188386].
FAM89A is affected by tunicamycin [PMID 22378314]; valproic acid [PMID 17963808, 23179753, 24383497, 24935251, 25979313, 26272509 and 3 more]; vorinostat [PMID 26272509, 27188386].